Tas2r108 (MGI:MGI:2681210)
Organism: Mus musculus
Type: Gene Ontology causal activity model

Annotated activities:
- Tas2r108 acts causally upstream of or within respiratory gaseous exchange by respiratory system [mutant phenotype: PMID 21606356]
- Tas2r108 acts causally upstream of or within detection of chemical stimulus involved in sensory perception of bitter taste [sequence alignment: PMID 15886333]